Phosphoglucomutase-1 (PGM1, UniProt P36871)

Organism: Homo sapiens
Cofactors: Magnesium
EC: 5.4.2.2

Function
This enzyme participates in both the breakdown and synthesis of glucose.

Reactions catalysed
Ribose 1-phosphate <=> D-Ribose 5-phosphate
Glucose 1-phosphate <=> Glucose 6-phosphate
Uridine diphosphate glucose => Glucose 1-phosphate
Glucose 1-phosphate => Glucose 6-phosphate